Caption: Mechanisms of secretion of protective factors. Stem cells secrete neurotrophic factors or generate EVs mainly containing proteins, lipids, and RNA with multiple neuroprotective effects: inhibiting the activation of microglia and astrocyte, and also promoting microglia shift to the anti-inflammatory phenotype instead of the pro-inflammatory; downregulating Th1 and Th2 and upregulating Th17 and Treg; promoting the migration, differentiation, and secretion of neurotrophic factors to the ischemic periphery; upregulating the content of many factors including VEGF, bFGF, and NGF in the ischemic periphery; and mediating angiogenesis and neuroprotection through the induction of MEK/ERK/MAPK and Notch signaling pathway. Abbreviations: ↑, upregulation; ↓, downregulation; EVs, extracellular vesicles; NSCs, neural stem cells; Th, T helper cells; Treg, regulatory T cells; VEGF, vascular endothelial growth factor; bFGF, basic fibroblast growth factor; NGF, nerve growth factor; MAPK, mitogen-activated protein kinase; ERK, extracellular signal-regulated kinase; MEK, MAP kinase.
Paper: Potential Mechanisms and Perspectives in Ischemic Stroke Treatment Using Stem Cell Therapies. Guoyang Zhou, et al. Front Cell Dev Biol. 2021;9:646927. PMC8047216, F3
Pathway figure: Secretion of protective factors
